aureusidin synthase
Rhea reaction RHEA:34203

Enzyme classification: EC 1.21.3.6, aureusidin synthase
Equation: 2',4,4',6'-tetrahydroxychalcone 4'-O-beta-D-glucoside + O2 = aureusidin 6-O-beta-glucoside + H2O
Left side:
- 2',4,4',6'-tetrahydroxychalcone 4'-O-beta-D-glucoside [2',4,4',6'-tetrahydroxychalcone 4'-O-β-D-glucoside]: CHEBI:66906; formula C21H22O10, charge 0; SMILES O=C(/C=C/c1ccc(O)cc1)c1c(O)cc(O[C@@H]2O[C@H](CO)[C@@H](O)[C@H](O)[C@H]2O)cc1O
- O2 [dioxygen]: CHEBI:15379; formula O2, charge 0; SMILES O=O
Right side:
- aureusidin 6-O-beta-glucoside [aureusidin 6-O-β-glucoside]: CHEBI:66905; formula C21H20O11, charge 0; SMILES O=C1/C(=C/c2ccc(O)c(O)c2)Oc2cc(O[C@@H]3O[C@H](CO)[C@@H](O)[C@H](O)[C@H]3O)cc(O)c21
- H2O [water]: CHEBI:15377; formula H2O, charge 0; SMILES O
Reaction SMILES (left to right): O=C(/C=C/C1=CC=C(O)C=C1)C1=C(O)C=C(O[C@@H]2O[C@H](CO)[C@@H](O)[C@H](O)[C@H]2O)C=C1O.O=O>>O=C1/C(=C/C2=CC(O)=C(O)C=C2)O/C2=C/C(O[C@@H]3O[C@H](CO)[C@@H](O)[C@H](O)[C@H]3O)=C/C(O)=C\12.[H]O[H]
Status: approved, chemically balanced.
Gene Ontology function: GO:0033793 aureusidin synthase activity
Cross-references: MetaCyc RXN-8454; KEGG R08008

Enzymes curated in Swiss-Prot (1 proteins, 1 organisms):
- Antirrhinum majus (Garden snapdragon): AS1, Aureusidin synthase (Q9FRX6; experimental; PMID:11073455, PMID:11418122)

Literature: PMID:16832053, PMID:11418122, PMID:11164594, PMID:11073455
